# GlnR regulon

Organism: Bacillus cereus ATCC 14579
Source: RegPrecise 3
Regulator type: Transcription factor
Regulation mode: repressor
Size: 4 genes in 4 operons
Method: comparative genomics reconstruction; positions are relative to the first gene's start codon

Regulated operons:
- glnR. Sites: ATGTAAGAAAAGCTAACAT at -84 (score 5.3); TTGACACTAAACATAACAT at -62 (score 4.8). Genes: glnR (BC3706): Transcriptional regulator of nitrogen excess response, MerR family.
- nrgA. Sites: ATGTTAtAtTTTCTAACAT at -127 (score 5.6); ATGaTAtgAAacaTAACAa at -57 (score 5.1); ATGTTAtttTTTCTAACAT at -34 (score 5.4). Genes: nrgA (BC1156): Ammonium transporter.
- alsT. Sites: ATGTTAAAAGAGTTAACGT at -112 (score 4.2); ATGTTATAAAACCTGACAT at -89 (score 5.5). Genes: alsT (BC5051): Sodium/proton-dependent alanine carrier protein.
- gltP. Site: ATGTGAGGTTTTCTGACAT at -218 (score 5.2). Genes: gltP (BC1432): Glutamate-aspartate carrier protein.

Biological process: Nitrogen assimilation
Effector: Feedback-inhibited GlnA, glutamine synthetase
Regulator family: MerR
Regulator locus tag: BC3706
Regulog: GlnR - Bacillales
